MNXR192132: UDP-alpha-D-galactose:beta-D-galactosyl-(1->4)-D-glucosyl-(1<->1)-ceramide 4II-alpha-D-galactosyltransferase

Reaction: UDP (MNXM1102128) + alpha-D-Galactosyl-(1->4)-beta-D-galactosyl-(1->4)-beta-D-glucosyl-(1<->1)-ceramide (MNXM1371199) = UDP-alpha-D-galactose (MNXM1104754) + Lactosylceramide (MNXM1108012)
Not balanced or not checked.
Compounds:
- UDP (MNXM1102128; chebi:58223), C9H11N2O12P2, charge -3, SMILES O=C1C=CN([C@@H]2O[C@H](COP(=O)([O-])OP(=O)([O-])[O-])[C@@H](O)[C@H]2O)C(=O)N1
- alpha-D-Galactosyl-(1->4)-beta-D-galactosyl-(1->4)-beta-D-glucosyl-(1<->1)-ceramide (MNXM1371199; keggC:C04737), C37H66NO18*, charge 0, SMILES [*]C(=O)N[C@@H](CO[C@@H]1O[C@H](CO)[C@@H](O[C@@H]2O[C@H](CO)[C@H](O[C@H]3O[C@H](CO)[C@H](O)[C@H](O)[C@H]3O)[C@H](O)[C@H]2O)[C@H](O)[C@H]1O)[C@H](O)/C=C/CCCCCCCCCCCCC
- UDP-alpha-D-galactose (MNXM1104754; chebi:66914), C15H22N2O17P2, charge -2, SMILES O=C1C=CN([C@@H]2O[C@H](COP(=O)([O-])OP(=O)([O-])O[C@H]3O[C@H](CO)[C@H](O)[C@H](O)[C@H]3O)[C@@H](O)[C@H]2O)C(=O)N1
- Lactosylceramide (MNXM1108012; keggC:C01290), C31H56NO13*, charge 0, SMILES [*]C(=O)N[C@@H](CO[C@@H]1O[C@H](CO)[C@@H](O[C@@H]2O[C@H](CO)[C@H](O)[C@H](O)[C@H]2O)[C@H](O)[C@H]1O)[C@H](O)/C=C/CCCCCCCCCCCCC
EC numbers: 2.4.1.228 (lactosylceramide 4-alpha-galactosyltransferase)

The same reaction in each source database:
- KEGG R03486 (UDP-alpha-D-galactose:beta-D-galactosyl-(1->4)-D-glucosyl-(1<->1)-ceramide 4II-alpha-D-galactosyltransferase): UDP-alpha-D-galactose + Lactosylceramide <=> UDP + alpha-D-Galactosyl-(1->4)-beta-D-galactosyl-(1->4)-beta-D-glucosyl-(1<->1)-ceramide
